carboxyguanidine deiminase
KEGG ortholog K28693
Symbol: cgdB
EC: 3.5.1.140

[Reactions catalysed]
- Carboxyguanidine + H2O <=> Urea-1-carboxylate + Ammonia (R13628)

[Pathways]
- Atrazine degradation (map00791)
- Microbial metabolism in diverse environments (map01120)

[Functional classification]
- Enzymes > 3. Hydrolases > 3.5  Acting on carbon-nitrogen bonds, other than peptide bonds > 3.5.1  In linear amides > 3.5.1.140  carboxyguanidine deiminase

[Cross-references]
- COG: COG3665

[References]
- Schneider NO et al. Solving the Conundrum: Widespread Proteins Annotated for Urea Metabolism in Bacteria Are Carboxyguanidine Deiminases Mediating Nitrogen Assimilation from Guanidine. Biochemistry 59:3258-3270 (2020) doi:10.1021/acs.biochem.0c00537
